12alpha-hydroxy-3-oxo-5beta-cholan-24-oate (cpd35799) in ModelSEED biochemistry

formula C24H37O4, charge -1, mass 389.554; SMILES C[C@H](CCC(=O)[O-])[C@H]1CC[C@H]2[C@@H]3CC[C@@H]4CC(=O)CC[C@]4(C)[C@H]3C[C@H](O)[C@]12C; InChIKey WMUMZOAFCDOTRW-OVEHVULHSA-M

Synonyms: (5beta,12alpha)-12-hydroxy-3-oxocholan-24-oate; 3-dehydrodeoxycholate; 3-oxodeoxycholate

MetaCyc CPD-18798; ChEBI 87734

Formed in:
- NAD + 3beta,12alpha-dihydroxy-5beta-cholan-24-oate <=> NADH + H+ + 12alpha-hydroxy-3-oxo-5beta-cholan-24-oate (rxn42927)
- H2O + 3-oxo-deoxycholyl-CoA => CoA + H+ + 12alpha-hydroxy-3-oxo-5beta-cholan-24-oate (rxn44478)
- NADP + Deoxycholate <=> NADPH + H+ + 12alpha-hydroxy-3-oxo-5beta-cholan-24-oate (rxn44816)
- NAD + Deoxycholate <=> NADH + H+ + 12alpha-hydroxy-3-oxo-5beta-cholan-24-oate (rxn45097)
- NADP + 3beta,12alpha-dihydroxy-5beta-cholan-24-oate <=> NADPH + H+ + 12alpha-hydroxy-3-oxo-5beta-cholan-24-oate (rxn48035)
- Deoxycholate + NAD-P-OR-NOP <=> H+ + NADH-P-OR-NOP + 12alpha-hydroxy-3-oxo-5beta-cholan-24-oate (rxn58612)
Consumed in:
- NAD + 12alpha-hydroxy-3-oxo-5beta-cholan-24-oate <=> NADH + H+ + 12-alpha-hydroxy-3 oxochol-4-enoate (rxn43871)